Organism: Homo sapiens
Source: CollecTRI2
Regulator class: DNA-binding transcription factor
Content: signed links from curated resources and from text mining of abstracts (ExTRI2); counts in brackets are statements of an increase or a decrease

Activated targets (10):
- CALB2 (calbindin 2): ExTRI2; PMID 33230547
- CXCL14 (C-X-C motif chemokine ligand 14): ExTRI2; PMID 31070778
- FGF8 (fibroblast growth factor 8): ExTRI2, GEREDB (4 up, 2 down); PMID 17509151, 23358455, 16571633, 32824198, 23307639, 33498595
- IL4 (interleukin 4): ExTRI2; PMID 28284792
- PROKR2 (prokineticin receptor 2): ExTRI2; PMID 28981617
- PVALB (parvalbumin): ExTRI2; PMID 21653849
- SIX3 (SIX homeobox 3): ExTRI2 (2 up, 0 down); PMID 29967281, 34014554
- SST (somatostatin): ExTRI2; PMID 23894587
- TSHZ1 (teashirt zinc finger homeobox 1): ExTRI2; PMID 28981617
- WNT7A (Wnt family member 7A): ExTRI2; PMID 25166858

Repressed targets (7):
- CCND1 (cyclin D1): ExTRI2 (2 up, 1 down); PMID 29599703
- IL1B (interleukin 1 beta): ExTRI2; PMID 28284792
- IL6 (interleukin 6): ExTRI2; PMID 28284792
- MPO (myeloperoxidase): ExTRI2; PMID 28284792
- NKX2-2 (NK2 homeobox 2): ExTRI2; PMID 24948600
- NR2F1 (nuclear receptor subfamily 2 group F member 1): ExTRI2; PMID 23307639
- TNF (tumor necrosis factor): ExTRI2; PMID 28284792

Targets with no sign in the literature, given a positive sign by the database's default rules (6):
- EMX2 (empty spiracles homeobox 2): ExTRI2; PMID 17470284
- EPHA3 (EPH receptor A3): ExTRI2; PMID 31001083
- IL10RB (interleukin 10 receptor subunit beta): ExTRI2; PMID 35811529
- PAX6 (paired box 6): ExTRI2, GEREDB; PMID 17470284
- PPP2R2C (protein phosphatase 2 regulatory subunit Bgamma): ExTRI2; PMID 31001083
- RASGEF1B (RasGEF domain family member 1B): ExTRI2; PMID 31001083

Regulator: SP8 (Sp8 transcription factor)
